A compound

[Properties]
Formula: C19H19N3O5S
Exact mass: 401.1045
Mol weight: 401.44

The compound described above: Oxacillin
KEGG compound C07334

[Comment]
Same as: D08307

[Cross-references]
CAS: 66-79-5
PubChem: 9541
ChEBI: 7809
NIKKAJI: J4.514D
